Curated chemical-gene interactions, Comparative Toxicogenomics Database
Organism: Orbicella franksi

The compound results in increased expression of mRNA:
- ABCB1, HSP70 (PMID 19501419)

Compound: Copper (MeSH D003300)
